# hsa-miR-154-5p

Organism: Homo sapiens
Source: miRTarBase
Content: experimentally tested microRNA to target interactions; genes are those of the organism named

Repressed targets with strong evidence (7):
- TLR2 (toll like receptor 2): Luciferase reporter assay, qRT-PCR, Western blot (site GCAUAGUAUUUGCAUAUAACCUG, GCAUAGUAUUUGCAUAAAUCGUG); PMID 24242044
- HMGA2 (high mobility group AT-hook 2): Luciferase reporter assay, qRT-PCR, Western blot (site uguuuucuuuuuucuuaaccuac, gugggagaaaucacauaaccuu); PMID 23591597
- E2F5 (E2F transcription factor 5): Luciferase reporter assay, Western blot; PMID 27074041
- CCND2 (cyclin D2): Luciferase reporter assay (site UGAUUUAAAAAAAUAAUAACCUG); PMID 23428540
- CUL2 (cullin 2): Luciferase reporter assay, qRT-PCR, Western blotting; PMID 32742484
- WNT5A (Wnt family member 5A): Luciferase reporter assay; PMID 27013470
- ZEB2 (zinc finger E-box binding homeobox 2): Luciferase reporter assay, qRT-PCR, Western blot; PMID 26503460

Tested and not found to be a functional target (1):
- DICER1 (dicer 1, ribonuclease III): Luciferase reporter assay; PMID 20603000

Weak evidence from HITS-CLIP, PMID 19536157 (1):
SNRK

Weak evidence from HITS-CLIP, PMID 23313552 (1):
LMNB1

Weak evidence from HITS-CLIP, PMID 23824327 (3):
- LZIC (leucine zipper and CTNNBIP1 domain containing)
- TAF1B (TATA-box binding protein associated factor, RNA polymerase I subunit B)
- ACAP2 (ArfGAP with coiled-coil, ankyrin repeat and PH domains 2)

Weak evidence from HITS-CLIP, PMID 24374217 (10):
ACSL1, PCGF5, ULK3, PCNX2, SAR1B, PER3, RAB5B, MYO9B, SESN1, RPS4X

Weak evidence from HITS-CLIP, PMID 24906430 (1):
- TMEM79 (transmembrane protein 79)

Weak evidence from PAR-CLIP, PMID 20371350 (6):
CBX3, GALNT7, MTRNR2L9, SMAD4, ZNF267, ZXDA

Weak evidence from PAR-CLIP, PMID 21572407 (7):
- AURKA (aurora kinase A)
- ZNF678 (zinc finger protein 678)
- HYCC1 (hyccin PI4KA lipid kinase complex subunit 1)
- OTUD7B (OTU deubiquitinase 7B)
- DNAL1 (dynein axonemal light chain 1)
- C8orf33 (chromosome 8 open reading frame 33)
- ATG2B (autophagy related 2B)

Weak evidence from PAR-CLIP, PMID 22012620 (4):
- CIT (citron rho-interacting serine/threonine kinase)
- SLAIN2 (SLAIN family member 2)
- PLA2G4D (phospholipase A2 group IVD)
- UST (uronyl 2-sulfotransferase)

Weak evidence from PAR-CLIP, PMID 22291592 (1):
GATA6

Weak evidence from PAR-CLIP, PMID 23446348 (3):
- FZD9 (frizzled class receptor 9)
- PPP2R2A (protein phosphatase 2 regulatory subunit Balpha)
- ZFP30 (ZFP30 zinc finger protein)

Weak evidence from PAR-CLIP, PMID 23592263 (16):
ANKEF1, TET3, ZXDB, ZC3HAV1L, ASH1L, VSIG2, NKAPD1, MYL12A, PPP1CC, MMS22L, TMEM50B, SLC25A36, SLC25A28, KIAA1191, WAC, CLDND1

Weak evidence from PAR-CLIP, PMID 23708386 (1):
ATG7

Weak evidence from PAR-CLIP, PMID 24398324 (2):
PLEKHF2, NRBF2
